Taz1p (UniProt N1NWI7) (part 6 of 35)

Organism: Saccharomyces cerevisiae S288C

Reactions:
2-MLCL(16:0/16:0/16:0/0:0) => CL(10:0/18:1(11Z)/22:1(9Z)/22:1(11Z))
2-MLCL(16:0/16:0/16:0/0:0) => CL(10:0/18:1(11Z)/22:1(9Z)/22:1(9Z))
2-MLCL(16:0/16:0/16:0/0:0) => CL(10:0/18:1(9Z)/18:1(11Z)/18:1(11Z))
2-MLCL(16:0/16:0/16:0/0:0) => CL(10:0/18:1(9Z)/18:1(11Z)/18:1(9Z))
2-MLCL(16:0/16:0/16:0/0:0) => CL(10:0/18:1(9Z)/18:1(11Z)/20:0)
2-MLCL(16:0/16:0/16:0/0:0) => CL(10:0/18:1(9Z)/18:1(11Z)/20:1(11Z))
2-MLCL(16:0/16:0/16:0/0:0) => CL(10:0/18:1(9Z)/18:1(11Z)/20:1(13Z))
2-MLCL(16:0/16:0/16:0/0:0) => CL(10:0/18:1(9Z)/18:1(11Z)/22:0)
2-MLCL(16:0/16:0/16:0/0:0) => CL(10:0/18:1(9Z)/18:1(11Z)/22:1(11Z))
2-MLCL(16:0/16:0/16:0/0:0) => CL(10:0/18:1(9Z)/18:1(11Z)/22:1(9Z))
2-MLCL(16:0/16:0/16:0/0:0) => CL(10:0/18:1(9Z)/18:1(11Z)/24:0)
2-MLCL(16:0/16:0/16:0/0:0) => CL(10:0/18:1(9Z)/18:1(11Z)/24:1(11Z))
2-MLCL(16:0/16:0/16:0/0:0) => CL(10:0/18:1(9Z)/18:1(11Z)/24:1(9Z))
2-MLCL(16:0/16:0/16:0/0:0) => CL(10:0/18:1(9Z)/20:0/24:1(9Z))
2-MLCL(16:0/16:0/16:0/0:0) => CL(10:0/18:1(9Z)/20:1(11Z)/20:1(11Z))
2-MLCL(16:0/16:0/16:0/0:0) => CL(10:0/18:1(9Z)/20:1(11Z)/20:1(13Z))
2-MLCL(16:0/16:0/16:0/0:0) => CL(10:0/18:1(9Z)/20:1(11Z)/22:0)
2-MLCL(16:0/16:0/16:0/0:0) => CL(10:0/18:1(9Z)/20:1(11Z)/22:1(11Z))
2-MLCL(16:0/16:0/16:0/0:0) => CL(10:0/18:1(9Z)/20:1(11Z)/22:1(9Z))
2-MLCL(16:0/16:0/16:0/0:0) => CL(10:0/18:1(9Z)/20:1(11Z)/24:0)
2-MLCL(16:0/16:0/16:0/0:0) => CL(10:0/18:1(9Z)/20:1(11Z)/24:1(11Z))
2-MLCL(16:0/16:0/16:0/0:0) => CL(10:0/18:1(9Z)/20:1(11Z)/24:1(9Z))
2-MLCL(16:0/16:0/16:0/0:0) => CL(10:0/18:1(9Z)/20:1(13Z)/20:1(11Z))
2-MLCL(16:0/16:0/16:0/0:0) => CL(10:0/18:1(9Z)/20:1(13Z)/20:1(13Z))
2-MLCL(16:0/16:0/16:0/0:0) => CL(10:0/18:1(9Z)/20:1(13Z)/22:0)
2-MLCL(16:0/16:0/16:0/0:0) => CL(10:0/18:1(9Z)/20:1(13Z)/22:1(11Z))
2-MLCL(16:0/16:0/16:0/0:0) => CL(10:0/18:1(9Z)/20:1(13Z)/22:1(9Z))
2-MLCL(16:0/16:0/16:0/0:0) => CL(10:0/18:1(9Z)/20:1(13Z)/24:0)
2-MLCL(16:0/16:0/16:0/0:0) => CL(10:0/18:1(9Z)/20:1(13Z)/24:1(11Z))
2-MLCL(16:0/16:0/16:0/0:0) => CL(10:0/18:1(9Z)/20:1(13Z)/24:1(9Z))
2-MLCL(16:0/16:0/16:0/0:0) => CL(10:0/18:1(9Z)/22:0/22:0)
2-MLCL(16:0/16:0/16:0/0:0) => CL(10:0/18:1(9Z)/22:0/22:1(11Z))
2-MLCL(16:0/16:0/16:0/0:0) => CL(10:0/18:1(9Z)/22:0/22:1(9Z))
2-MLCL(16:0/16:0/16:0/0:0) => CL(10:0/18:1(9Z)/22:1(11Z)/22:1(11Z))
2-MLCL(16:0/16:0/16:0/0:0) => CL(10:0/18:1(9Z)/22:1(11Z)/22:1(9Z))
2-MLCL(16:0/16:0/16:0/0:0) => CL(10:0/18:1(9Z)/22:1(9Z)/22:1(11Z))
2-MLCL(16:0/16:0/16:0/0:0) => CL(10:0/18:1(9Z)/22:1(9Z)/22:1(9Z))
2-MLCL(16:0/16:0/16:0/0:0) => CL(10:0/20:0/10:0/20:0)
2-MLCL(16:0/16:0/16:0/0:0) => CL(10:0/20:1(11Z)/20:1(13Z)/22:0)
2-MLCL(16:0/16:0/16:0/0:0) => CL(10:0/20:1(11Z)/20:1(13Z)/22:1(11Z))
2-MLCL(16:0/16:0/16:0/0:0) => CL(10:0/20:1(11Z)/20:1(13Z)/22:1(9Z))
2-MLCL(16:0/16:0/16:0/0:0) => CL(10:0/20:1(13Z)/10:0/20:1(11Z))
2-MLCL(16:0/16:0/16:0/0:0) => CL(10:0/20:1(13Z)/10:0/20:1(13Z))
2-MLCL(16:0/16:0/16:0/0:0) => CL(10:0/20:1(13Z)/20:1(11Z)/20:1(11Z))
2-MLCL(16:0/16:0/16:0/0:0) => CL(10:0/20:1(13Z)/20:1(11Z)/20:1(13Z))
2-MLCL(16:0/16:0/16:0/0:0) => CL(10:0/20:1(13Z)/20:1(11Z)/22:0)
2-MLCL(16:0/16:0/16:0/0:0) => CL(10:0/20:1(13Z)/20:1(11Z)/22:1(11Z))
2-MLCL(16:0/16:0/16:0/0:0) => CL(10:0/20:1(13Z)/20:1(11Z)/22:1(9Z))
2-MLCL(16:0/16:0/16:0/0:0) => CL(10:0/20:1(13Z)/20:1(13Z)/20:1(11Z))
2-MLCL(16:0/16:0/16:0/0:0) => CL(10:0/20:1(13Z)/20:1(13Z)/20:1(13Z))
2-MLCL(16:0/16:0/16:0/0:0) => CL(10:0/20:1(13Z)/20:1(13Z)/22:0)
2-MLCL(16:0/16:0/16:0/0:0) => CL(10:0/20:1(13Z)/20:1(13Z)/22:1(11Z))
2-MLCL(16:0/16:0/16:0/0:0) => CL(10:0/20:1(13Z)/20:1(13Z)/22:1(9Z))
2-MLCL(16:0/16:0/16:0/0:0) => CL(10:0/22:0/10:0/22:0)
2-MLCL(16:0/16:0/16:0/0:0) => CL(10:0/22:1(11Z)/10:0/22:1(11Z))
2-MLCL(16:0/16:0/16:0/0:0) => CL(10:0/22:1(11Z)/10:0/22:1(9Z))
2-MLCL(16:0/16:0/16:0/0:0) => CL(10:0/22:1(9Z)/10:0/22:1(11Z))
2-MLCL(16:0/16:0/16:0/0:0) => CL(10:0/22:1(9Z)/10:0/22:1(9Z))
2-MLCL(16:0/16:0/16:0/0:0) => CL(10:0/23:1(11Z)/10:0/23:1(11Z))
2-MLCL(16:0/16:0/16:0/0:0) => CL(10:0/23:1(11Z)/10:0/23:1(9Z))
2-MLCL(16:0/16:0/16:0/0:0) => CL(10:0/23:1(9Z)/10:0/23:1(11Z))
2-MLCL(16:0/16:0/16:0/0:0) => CL(10:0/23:1(9Z)/10:0/23:1(9Z))
2-MLCL(16:0/16:0/16:0/0:0) => CL(10:0/24:0/10:0/24:0)
2-MLCL(12:0/14:0/20:0/0:0) => CL(12:0/12:0/14:0/20:0)
2-MLCL(12:0/14:0/22:0/0:0) => CL(12:0/12:0/14:0/22:0)
2-MLCL(12:0/12:0/14:0/0:0) => CL(12:0/12:0/14:0/22:1(11Z))
2-MLCL(12:0/12:0/14:0/0:0) => CL(12:0/12:0/14:0/22:1(9Z))
2-MLCL(12:0/14:0/24:0/0:0) => CL(12:0/12:0/14:0/24:0)
2-MLCL(12:0/12:0/14:0/0:0) => CL(12:0/12:0/14:0/24:1(11Z))
2-MLCL(12:0/12:0/14:0/0:0) => CL(12:0/12:0/14:0/24:1(9Z))
2-MLCL(12:0/14:0/26:0/0:0) => CL(12:0/12:0/14:0/26:0)
2-MLCL(12:0/12:0/14:0/0:0) => CL(12:0/12:0/14:0/26:1(11Z))
2-MLCL(12:0/12:0/14:0/0:0) => CL(12:0/12:0/14:0/26:1(9Z))
2-MLCL(12:0/14:0/28:0/0:0) => CL(12:0/12:0/14:0/28:0)
2-MLCL(12:0/12:0/14:0/0:0) => CL(12:0/12:0/14:0/28:1(11Z))
2-MLCL(12:0/12:0/14:0/0:0) => CL(12:0/12:0/14:0/28:1(9Z))
2-MLCL(12:0/14:0/30:0/0:0) => CL(12:0/12:0/14:0/30:0)
2-MLCL(16:0/16:0/16:0/0:0) => CL(12:0/12:0/14:1(11Z)/22:0)
2-MLCL(16:0/16:0/16:0/0:0) => CL(12:0/12:0/14:1(11Z)/22:1(11Z))
2-MLCL(16:0/16:0/16:0/0:0) => CL(12:0/12:0/14:1(11Z)/22:1(9Z))
2-MLCL(16:0/16:0/16:0/0:0) => CL(12:0/12:0/14:1(11Z)/24:0)
2-MLCL(16:0/16:0/16:0/0:0) => CL(12:0/12:0/14:1(11Z)/24:1(11Z))
2-MLCL(16:0/16:0/16:0/0:0) => CL(12:0/12:0/14:1(11Z)/24:1(9Z))
2-MLCL(16:0/16:0/16:0/0:0) => CL(12:0/12:0/14:1(11Z)/26:0)
2-MLCL(16:0/16:0/16:0/0:0) => CL(12:0/12:0/14:1(11Z)/26:1(11Z))
2-MLCL(16:0/16:0/16:0/0:0) => CL(12:0/12:0/14:1(11Z)/26:1(9Z))
2-MLCL(16:0/16:0/16:0/0:0) => CL(12:0/12:0/14:1(11Z)/28:0)
2-MLCL(16:0/16:0/16:0/0:0) => CL(12:0/12:0/14:1(11Z)/28:1(11Z))
2-MLCL(16:0/16:0/16:0/0:0) => CL(12:0/12:0/14:1(11Z)/28:1(9Z))
2-MLCL(16:0/16:0/16:0/0:0) => CL(12:0/12:0/14:1(11Z)/30:0)
2-MLCL(12:0/12:0/14:1(9Z)/0:0) => CL(12:0/12:0/14:1(9Z)/22:0)
2-MLCL(12:0/12:0/14:1(9Z)/0:0) => CL(12:0/12:0/14:1(9Z)/22:1(11Z))
2-MLCL(12:0/12:0/14:1(9Z)/0:0) => CL(12:0/12:0/14:1(9Z)/22:1(9Z))
2-MLCL(12:0/12:0/14:1(9Z)/0:0) => CL(12:0/12:0/14:1(9Z)/24:0)
2-MLCL(12:0/12:0/14:1(9Z)/0:0) => CL(12:0/12:0/14:1(9Z)/24:1(11Z))
2-MLCL(12:0/12:0/14:1(9Z)/0:0) => CL(12:0/12:0/14:1(9Z)/24:1(9Z))
2-MLCL(12:0/12:0/14:1(9Z)/0:0) => CL(12:0/12:0/14:1(9Z)/26:0)
2-MLCL(12:0/12:0/14:1(9Z)/0:0) => CL(12:0/12:0/14:1(9Z)/26:1(11Z))
2-MLCL(12:0/12:0/14:1(9Z)/0:0) => CL(12:0/12:0/14:1(9Z)/26:1(9Z))
2-MLCL(12:0/12:0/14:1(9Z)/0:0) => CL(12:0/12:0/14:1(9Z)/28:0)
2-MLCL(12:0/12:0/14:1(9Z)/0:0) => CL(12:0/12:0/14:1(9Z)/28:1(11Z))
2-MLCL(12:0/12:0/14:1(9Z)/0:0) => CL(12:0/12:0/14:1(9Z)/28:1(9Z))
2-MLCL(12:0/12:0/14:1(9Z)/0:0) => CL(12:0/12:0/14:1(9Z)/30:0)
2-MLCL(16:0/16:0/16:0/0:0) => CL(12:0/12:0/15:0/23:1(11Z))
2-MLCL(16:0/16:0/16:0/0:0) => CL(12:0/12:0/15:0/23:1(9Z))
2-MLCL(12:0/15:0/25:0/0:0) => CL(12:0/12:0/15:0/25:0)
2-MLCL(16:0/16:0/16:0/0:0) => CL(12:0/12:0/15:0/25:1(11Z))
2-MLCL(16:0/16:0/16:0/0:0) => CL(12:0/12:0/15:0/25:1(9Z))
2-MLCL(12:0/15:0/27:0/0:0) => CL(12:0/12:0/15:0/27:0)
2-MLCL(16:0/16:0/16:0/0:0) => CL(12:0/12:0/15:0/27:1(11Z))
2-MLCL(16:0/16:0/16:0/0:0) => CL(12:0/12:0/15:0/27:1(9Z))
2-MLCL(12:0/15:0/29:0/0:0) => CL(12:0/12:0/15:0/29:0)
2-MLCL(16:0/16:0/16:0/0:0) => CL(12:0/12:0/15:1(11Z)/23:1(11Z))
2-MLCL(16:0/16:0/16:0/0:0) => CL(12:0/12:0/15:1(11Z)/23:1(9Z))
2-MLCL(16:0/16:0/16:0/0:0) => CL(12:0/12:0/15:1(11Z)/25:0)
2-MLCL(16:0/16:0/16:0/0:0) => CL(12:0/12:0/15:1(11Z)/25:1(11Z))
2-MLCL(16:0/16:0/16:0/0:0) => CL(12:0/12:0/15:1(11Z)/25:1(9Z))
2-MLCL(16:0/16:0/16:0/0:0) => CL(12:0/12:0/15:1(11Z)/27:0)
2-MLCL(16:0/16:0/16:0/0:0) => CL(12:0/12:0/15:1(11Z)/27:1(11Z))
2-MLCL(16:0/16:0/16:0/0:0) => CL(12:0/12:0/15:1(11Z)/27:1(9Z))
2-MLCL(16:0/16:0/16:0/0:0) => CL(12:0/12:0/15:1(11Z)/29:0)
2-MLCL(16:0/16:0/16:0/0:0) => CL(12:0/12:0/15:1(9Z)/23:1(11Z))
2-MLCL(16:0/16:0/16:0/0:0) => CL(12:0/12:0/15:1(9Z)/23:1(9Z))
2-MLCL(16:0/16:0/16:0/0:0) => CL(12:0/12:0/15:1(9Z)/25:0)
2-MLCL(16:0/16:0/16:0/0:0) => CL(12:0/12:0/15:1(9Z)/25:1(11Z))
2-MLCL(16:0/16:0/16:0/0:0) => CL(12:0/12:0/15:1(9Z)/25:1(9Z))
2-MLCL(16:0/16:0/16:0/0:0) => CL(12:0/12:0/15:1(9Z)/27:0)
2-MLCL(16:0/16:0/16:0/0:0) => CL(12:0/12:0/15:1(9Z)/27:1(11Z))
2-MLCL(16:0/16:0/16:0/0:0) => CL(12:0/12:0/15:1(9Z)/27:1(9Z))
2-MLCL(16:0/16:0/16:0/0:0) => CL(12:0/12:0/15:1(9Z)/29:0)
2-MLCL(12:0/16:0/18:0/0:0) => CL(12:0/12:0/16:0/18:0)
2-MLCL(12:0/16:0/20:0/0:0) => CL(12:0/12:0/16:0/20:0)
2-MLCL(12:0/12:0/16:0/0:0) => CL(12:0/12:0/16:0/20:1(11Z))
2-MLCL(12:0/12:0/16:0/0:0) => CL(12:0/12:0/16:0/20:1(13Z))
2-MLCL(12:0/16:0/22:0/0:0) => CL(12:0/12:0/16:0/22:0)
2-MLCL(12:0/12:0/16:0/0:0) => CL(12:0/12:0/16:0/22:1(11Z))
2-MLCL(12:0/12:0/16:0/0:0) => CL(12:0/12:0/16:0/22:1(9Z))
2-MLCL(12:0/16:0/24:0/0:0) => CL(12:0/12:0/16:0/24:0)
2-MLCL(12:0/12:0/16:0/0:0) => CL(12:0/12:0/16:0/24:1(11Z))
2-MLCL(12:0/12:0/16:0/0:0) => CL(12:0/12:0/16:0/24:1(9Z))
2-MLCL(12:0/16:0/26:0/0:0) => CL(12:0/12:0/16:0/26:0)
2-MLCL(12:0/12:0/16:0/0:0) => CL(12:0/12:0/16:0/26:1(11Z))
2-MLCL(12:0/12:0/16:0/0:0) => CL(12:0/12:0/16:0/26:1(9Z))
2-MLCL(12:0/16:0/28:0/0:0) => CL(12:0/12:0/16:0/28:0)
2-MLCL(12:0/12:0/16:0/0:0) => CL(12:0/12:0/16:0/28:1(11Z))
2-MLCL(12:0/12:0/16:0/0:0) => CL(12:0/12:0/16:0/28:1(9Z))
2-MLCL(12:0/12:0/16:0/0:0) => CL(12:0/12:0/16:0/30:0)
2-MLCL(16:0/16:0/16:0/0:0) => CL(12:0/12:0/16:1(11Z)/20:0)
2-MLCL(16:0/16:0/16:0/0:0) => CL(12:0/12:0/16:1(11Z)/20:1(11Z))
2-MLCL(16:0/16:0/16:0/0:0) => CL(12:0/12:0/16:1(11Z)/20:1(13Z))
2-MLCL(16:0/16:0/16:0/0:0) => CL(12:0/12:0/16:1(11Z)/22:0)
2-MLCL(16:0/16:0/16:0/0:0) => CL(12:0/12:0/16:1(11Z)/22:1(11Z))
2-MLCL(16:0/16:0/16:0/0:0) => CL(12:0/12:0/16:1(11Z)/22:1(9Z))
2-MLCL(16:0/16:0/16:0/0:0) => CL(12:0/12:0/16:1(11Z)/24:0)
2-MLCL(16:0/16:0/16:0/0:0) => CL(12:0/12:0/16:1(11Z)/24:1(11Z))
2-MLCL(16:0/16:0/16:0/0:0) => CL(12:0/12:0/16:1(11Z)/24:1(9Z))
2-MLCL(16:0/16:0/16:0/0:0) => CL(12:0/12:0/16:1(11Z)/26:0)
2-MLCL(16:0/16:0/16:0/0:0) => CL(12:0/12:0/16:1(11Z)/26:1(11Z))
2-MLCL(16:0/16:0/16:0/0:0) => CL(12:0/12:0/16:1(11Z)/26:1(9Z))
2-MLCL(16:0/16:0/16:0/0:0) => CL(12:0/12:0/16:1(11Z)/28:0)
2-MLCL(16:0/16:0/16:0/0:0) => CL(12:0/12:0/16:1(11Z)/28:1(11Z))
2-MLCL(16:0/16:0/16:0/0:0) => CL(12:0/12:0/16:1(11Z)/28:1(9Z))
2-MLCL(16:0/16:0/16:0/0:0) => CL(12:0/12:0/16:1(11Z)/30:0)
2-MLCL(12:0/12:0/16:1(9Z)/0:0) => CL(12:0/12:0/16:1(9Z)/20:0)
2-MLCL(12:0/12:0/16:1(9Z)/0:0) => CL(12:0/12:0/16:1(9Z)/20:1(11Z))
2-MLCL(12:0/12:0/16:1(9Z)/0:0) => CL(12:0/12:0/16:1(9Z)/20:1(13Z))
2-MLCL(12:0/12:0/16:1(9Z)/0:0) => CL(12:0/12:0/16:1(9Z)/22:0)
2-MLCL(12:0/12:0/16:1(9Z)/0:0) => CL(12:0/12:0/16:1(9Z)/22:1(11Z))
2-MLCL(12:0/12:0/16:1(9Z)/0:0) => CL(12:0/12:0/16:1(9Z)/22:1(9Z))
2-MLCL(12:0/12:0/16:1(9Z)/0:0) => CL(12:0/12:0/16:1(9Z)/24:0)
2-MLCL(12:0/12:0/16:1(9Z)/0:0) => CL(12:0/12:0/16:1(9Z)/24:1(11Z))
2-MLCL(12:0/12:0/16:1(9Z)/0:0) => CL(12:0/12:0/16:1(9Z)/24:1(9Z))
2-MLCL(12:0/12:0/16:1(9Z)/0:0) => CL(12:0/12:0/16:1(9Z)/26:0)
2-MLCL(12:0/12:0/16:1(9Z)/0:0) => CL(12:0/12:0/16:1(9Z)/26:1(11Z))
2-MLCL(12:0/12:0/16:1(9Z)/0:0) => CL(12:0/12:0/16:1(9Z)/26:1(9Z))
2-MLCL(12:0/12:0/16:1(9Z)/0:0) => CL(12:0/12:0/16:1(9Z)/28:0)
2-MLCL(12:0/12:0/16:1(9Z)/0:0) => CL(12:0/12:0/16:1(9Z)/28:1(11Z))
2-MLCL(12:0/12:0/16:1(9Z)/0:0) => CL(12:0/12:0/16:1(9Z)/28:1(9Z))
2-MLCL(12:0/12:0/16:1(9Z)/0:0) => CL(12:0/12:0/16:1(9Z)/30:0)
2-MLCL(12:0/12:0/18:0/0:0) => CL(12:0/12:0/18:0/18:1(11Z))
2-MLCL(12:0/12:0/18:0/0:0) => CL(12:0/12:0/18:0/18:1(9Z))
2-MLCL(12:0/18:0/20:0/0:0) => CL(12:0/12:0/18:0/20:0)
2-MLCL(12:0/12:0/18:0/0:0) => CL(12:0/12:0/18:0/20:1(11Z))
2-MLCL(12:0/12:0/18:0/0:0) => CL(12:0/12:0/18:0/20:1(13Z))
2-MLCL(12:0/18:0/22:0/0:0) => CL(12:0/12:0/18:0/22:0)
2-MLCL(12:0/12:0/18:0/0:0) => CL(12:0/12:0/18:0/22:1(11Z))
2-MLCL(12:0/12:0/18:0/0:0) => CL(12:0/12:0/18:0/22:1(9Z))
2-MLCL(12:0/18:0/24:0/0:0) => CL(12:0/12:0/18:0/24:0)
2-MLCL(12:0/12:0/18:1(9Z)/0:0) => CL(12:0/12:0/18:1(9Z)/20:0)
2-MLCL(12:0/12:0/18:1(9Z)/0:0) => CL(12:0/12:0/18:1(9Z)/20:1(11Z))
2-MLCL(12:0/12:0/18:1(9Z)/0:0) => CL(12:0/12:0/18:1(9Z)/20:1(13Z))
2-MLCL(12:0/12:0/18:1(9Z)/0:0) => CL(12:0/12:0/18:1(9Z)/22:0)
2-MLCL(12:0/12:0/18:1(9Z)/0:0) => CL(12:0/12:0/18:1(9Z)/22:1(11Z))
2-MLCL(12:0/12:0/18:1(9Z)/0:0) => CL(12:0/12:0/18:1(9Z)/22:1(9Z))
2-MLCL(12:0/12:0/18:1(9Z)/0:0) => CL(12:0/12:0/18:1(9Z)/24:0)
2-MLCL(12:0/12:0/18:1(9Z)/0:0) => CL(12:0/12:0/18:1(9Z)/24:1(11Z))
2-MLCL(12:0/12:0/18:1(9Z)/0:0) => CL(12:0/12:0/18:1(9Z)/24:1(9Z))
2-MLCL(12:0/12:0/18:1(9Z)/0:0) => CL(12:0/12:0/18:1(9Z)/26:0)
2-MLCL(12:0/12:0/18:1(9Z)/0:0) => CL(12:0/12:0/18:1(9Z)/26:1(11Z))
2-MLCL(12:0/12:0/18:1(9Z)/0:0) => CL(12:0/12:0/18:1(9Z)/26:1(9Z))
2-MLCL(12:0/12:0/18:1(9Z)/0:0) => CL(12:0/12:0/18:1(9Z)/28:0)
2-MLCL(12:0/12:0/18:1(9Z)/0:0) => CL(12:0/12:0/18:1(9Z)/28:1(11Z))
2-MLCL(12:0/12:0/18:1(9Z)/0:0) => CL(12:0/12:0/18:1(9Z)/28:1(9Z))
2-MLCL(12:0/12:0/18:1(9Z)/0:0) => CL(12:0/12:0/18:1(9Z)/30:0)
2-MLCL(12:0/12:0/20:0/0:0) => CL(12:0/12:0/20:0/20:1(11Z))
2-MLCL(12:0/12:0/20:0/0:0) => CL(12:0/12:0/20:0/20:1(13Z))
2-MLCL(12:0/20:0/22:0/0:0) => CL(12:0/12:0/20:0/22:0)
2-MLCL(12:0/12:0/20:0/0:0) => CL(12:0/12:0/20:0/22:1(11Z))
2-MLCL(12:0/12:0/20:0/0:0) => CL(12:0/12:0/20:0/22:1(9Z))
2-MLCL(12:0/20:0/24:0/0:0) => CL(12:0/12:0/20:0/24:0)
2-MLCL(12:0/12:0/20:0/0:0) => CL(12:0/12:0/20:0/24:1(11Z))
2-MLCL(12:0/12:0/20:0/0:0) => CL(12:0/12:0/20:0/24:1(9Z))
2-MLCL(12:0/12:0/20:0/0:0) => CL(12:0/12:0/20:0/26:0)
2-MLCL(12:0/12:0/20:0/0:0) => CL(12:0/12:0/20:0/26:1(11Z))
2-MLCL(12:0/12:0/20:0/0:0) => CL(12:0/12:0/20:0/26:1(9Z))
2-MLCL(12:0/12:0/20:0/0:0) => CL(12:0/12:0/20:0/28:0)
2-MLCL(12:0/12:0/20:0/0:0) => CL(12:0/12:0/20:0/28:1(11Z))
2-MLCL(12:0/12:0/20:0/0:0) => CL(12:0/12:0/20:0/28:1(9Z))
2-MLCL(12:0/12:0/20:1(11Z)/0:0) => CL(12:0/12:0/20:1(11Z)/22:0)
2-MLCL(12:0/12:0/20:1(11Z)/0:0) => CL(12:0/12:0/20:1(11Z)/22:1(11Z))
2-MLCL(12:0/12:0/20:1(11Z)/0:0) => CL(12:0/12:0/20:1(11Z)/22:1(9Z))
2-MLCL(12:0/12:0/20:1(11Z)/0:0) => CL(12:0/12:0/20:1(11Z)/24:0)
2-MLCL(12:0/12:0/20:1(11Z)/0:0) => CL(12:0/12:0/20:1(11Z)/24:1(11Z))
2-MLCL(12:0/12:0/20:1(11Z)/0:0) => CL(12:0/12:0/20:1(11Z)/24:1(9Z))
2-MLCL(12:0/12:0/20:1(11Z)/0:0) => CL(12:0/12:0/20:1(11Z)/26:0)
2-MLCL(12:0/12:0/20:1(11Z)/0:0) => CL(12:0/12:0/20:1(11Z)/26:1(11Z))
2-MLCL(12:0/12:0/20:1(11Z)/0:0) => CL(12:0/12:0/20:1(11Z)/26:1(9Z))
2-MLCL(12:0/12:0/20:1(11Z)/0:0) => CL(12:0/12:0/20:1(11Z)/28:0)
2-MLCL(12:0/12:0/20:1(11Z)/0:0) => CL(12:0/12:0/20:1(11Z)/28:1(11Z))
2-MLCL(12:0/12:0/20:1(11Z)/0:0) => CL(12:0/12:0/20:1(11Z)/28:1(9Z))
2-MLCL(16:0/16:0/16:0/0:0) => CL(12:0/12:0/20:1(13Z)/22:0)
2-MLCL(16:0/16:0/16:0/0:0) => CL(12:0/12:0/20:1(13Z)/22:1(11Z))
2-MLCL(16:0/16:0/16:0/0:0) => CL(12:0/12:0/20:1(13Z)/22:1(9Z))
2-MLCL(16:0/16:0/16:0/0:0) => CL(12:0/12:0/20:1(13Z)/24:0)
2-MLCL(16:0/16:0/16:0/0:0) => CL(12:0/12:0/20:1(13Z)/24:1(11Z))
2-MLCL(16:0/16:0/16:0/0:0) => CL(12:0/12:0/20:1(13Z)/24:1(9Z))
2-MLCL(16:0/16:0/16:0/0:0) => CL(12:0/12:0/20:1(13Z)/26:0)
2-MLCL(16:0/16:0/16:0/0:0) => CL(12:0/12:0/20:1(13Z)/26:1(11Z))
2-MLCL(16:0/16:0/16:0/0:0) => CL(12:0/12:0/20:1(13Z)/26:1(9Z))
2-MLCL(16:0/16:0/16:0/0:0) => CL(12:0/12:0/20:1(13Z)/28:0)
2-MLCL(16:0/16:0/16:0/0:0) => CL(12:0/12:0/20:1(13Z)/28:1(11Z))
2-MLCL(16:0/16:0/16:0/0:0) => CL(12:0/12:0/20:1(13Z)/28:1(9Z))
2-MLCL(12:0/12:0/22:0/0:0) => CL(12:0/12:0/22:0/22:1(11Z))
2-MLCL(12:0/12:0/22:0/0:0) => CL(12:0/12:0/22:0/22:1(9Z))
2-MLCL(12:0/12:0/22:0/0:0) => CL(12:0/12:0/22:0/24:0)
2-MLCL(12:0/12:0/22:0/0:0) => CL(12:0/12:0/22:0/24:1(11Z))
2-MLCL(12:0/12:0/22:0/0:0) => CL(12:0/12:0/22:0/24:1(9Z))
2-MLCL(12:0/12:0/22:0/0:0) => CL(12:0/12:0/22:0/26:0)
2-MLCL(12:0/12:0/22:0/0:0) => CL(12:0/12:0/22:0/26:1(11Z))
2-MLCL(12:0/12:0/22:0/0:0) => CL(12:0/12:0/22:0/26:1(9Z))
2-MLCL(16:0/16:0/16:0/0:0) => CL(12:0/12:0/22:1(11Z)/24:0)
2-MLCL(16:0/16:0/16:0/0:0) => CL(12:0/12:0/22:1(11Z)/24:1(11Z))
2-MLCL(16:0/16:0/16:0/0:0) => CL(12:0/12:0/22:1(11Z)/24:1(9Z))
2-MLCL(16:0/16:0/16:0/0:0) => CL(12:0/12:0/22:1(11Z)/26:0)
2-MLCL(16:0/16:0/16:0/0:0) => CL(12:0/12:0/22:1(11Z)/26:1(11Z))
2-MLCL(16:0/16:0/16:0/0:0) => CL(12:0/12:0/22:1(11Z)/26:1(9Z))
2-MLCL(16:0/16:0/16:0/0:0) => CL(12:0/12:0/22:1(9Z)/24:0)
2-MLCL(16:0/16:0/16:0/0:0) => CL(12:0/12:0/22:1(9Z)/24:1(11Z))
2-MLCL(16:0/16:0/16:0/0:0) => CL(12:0/12:0/22:1(9Z)/24:1(9Z))
2-MLCL(16:0/16:0/16:0/0:0) => CL(12:0/12:0/22:1(9Z)/26:0)
2-MLCL(16:0/16:0/16:0/0:0) => CL(12:0/12:0/22:1(9Z)/26:1(11Z))
2-MLCL(16:0/16:0/16:0/0:0) => CL(12:0/12:0/22:1(9Z)/26:1(9Z))
2-MLCL(16:0/16:0/16:0/0:0) => CL(12:0/12:0/23:1(11Z)/25:0)
2-MLCL(16:0/16:0/16:0/0:0) => CL(12:0/14:0/14:1(11Z)/20:1(11Z))
2-MLCL(16:0/16:0/16:0/0:0) => CL(12:0/14:0/14:1(11Z)/20:1(13Z))
2-MLCL(16:0/16:0/16:0/0:0) => CL(12:0/14:0/14:1(11Z)/22:0)
2-MLCL(16:0/16:0/16:0/0:0) => CL(12:0/14:0/14:1(11Z)/22:1(11Z))
2-MLCL(16:0/16:0/16:0/0:0) => CL(12:0/14:0/14:1(11Z)/22:1(9Z))
2-MLCL(16:0/16:0/16:0/0:0) => CL(12:0/14:0/14:1(11Z)/24:0)
2-MLCL(16:0/16:0/16:0/0:0) => CL(12:0/14:0/14:1(11Z)/24:1(11Z))
2-MLCL(16:0/16:0/16:0/0:0) => CL(12:0/14:0/14:1(11Z)/24:1(9Z))
2-MLCL(16:0/16:0/16:0/0:0) => CL(12:0/14:0/14:1(11Z)/26:0)
2-MLCL(16:0/16:0/16:0/0:0) => CL(12:0/14:0/14:1(11Z)/26:1(11Z))
2-MLCL(16:0/16:0/16:0/0:0) => CL(12:0/14:0/14:1(11Z)/26:1(9Z))
2-MLCL(16:0/16:0/16:0/0:0) => CL(12:0/14:0/14:1(11Z)/28:0)
2-MLCL(16:0/16:0/16:0/0:0) => CL(12:0/14:0/14:1(11Z)/28:1(11Z))
2-MLCL(16:0/16:0/16:0/0:0) => CL(12:0/14:0/14:1(11Z)/28:1(9Z))
2-MLCL(16:0/16:0/16:0/0:0) => CL(12:0/14:0/14:1(11Z)/30:0)
2-MLCL(12:0/14:0/14:1(9Z)/0:0) => CL(12:0/14:0/14:1(9Z)/20:0)
2-MLCL(12:0/14:0/14:1(9Z)/0:0) => CL(12:0/14:0/14:1(9Z)/20:1(11Z))
2-MLCL(12:0/14:0/14:1(9Z)/0:0) => CL(12:0/14:0/14:1(9Z)/20:1(13Z))
2-MLCL(12:0/14:0/14:1(9Z)/0:0) => CL(12:0/14:0/14:1(9Z)/22:0)
2-MLCL(12:0/14:0/14:1(9Z)/0:0) => CL(12:0/14:0/14:1(9Z)/22:1(11Z))
2-MLCL(12:0/14:0/14:1(9Z)/0:0) => CL(12:0/14:0/14:1(9Z)/22:1(9Z))
2-MLCL(12:0/14:0/14:1(9Z)/0:0) => CL(12:0/14:0/14:1(9Z)/24:0)
2-MLCL(12:0/14:0/14:1(9Z)/0:0) => CL(12:0/14:0/14:1(9Z)/24:1(11Z))
2-MLCL(12:0/14:0/14:1(9Z)/0:0) => CL(12:0/14:0/14:1(9Z)/24:1(9Z))
2-MLCL(12:0/14:0/14:1(9Z)/0:0) => CL(12:0/14:0/14:1(9Z)/26:0)
2-MLCL(12:0/14:0/14:1(9Z)/0:0) => CL(12:0/14:0/14:1(9Z)/26:1(11Z))
2-MLCL(12:0/14:0/14:1(9Z)/0:0) => CL(12:0/14:0/14:1(9Z)/26:1(9Z))
2-MLCL(12:0/14:0/14:1(9Z)/0:0) => CL(12:0/14:0/14:1(9Z)/28:0)
2-MLCL(12:0/14:0/14:1(9Z)/0:0) => CL(12:0/14:0/14:1(9Z)/28:1(11Z))
2-MLCL(12:0/14:0/14:1(9Z)/0:0) => CL(12:0/14:0/14:1(9Z)/28:1(9Z))
2-MLCL(12:0/14:0/14:1(9Z)/0:0) => CL(12:0/14:0/14:1(9Z)/30:0)
2-MLCL(16:0/16:0/16:0/0:0) => CL(12:0/14:0/15:0/23:1(11Z))
2-MLCL(16:0/16:0/16:0/0:0) => CL(12:0/14:0/15:0/23:1(9Z))
2-MLCL(14:0/15:0/25:0/0:0) => CL(12:0/14:0/15:0/25:0)
2-MLCL(16:0/16:0/16:0/0:0) => CL(12:0/14:0/15:0/25:1(11Z))
2-MLCL(16:0/16:0/16:0/0:0) => CL(12:0/14:0/15:0/25:1(9Z))
2-MLCL(14:0/15:0/27:0/0:0) => CL(12:0/14:0/15:0/27:0)
2-MLCL(16:0/16:0/16:0/0:0) => CL(12:0/14:0/15:0/27:1(11Z))
2-MLCL(16:0/16:0/16:0/0:0) => CL(12:0/14:0/15:0/27:1(9Z))
2-MLCL(16:0/16:0/16:0/0:0) => CL(12:0/14:0/15:0/29:0)
2-MLCL(16:0/16:0/16:0/0:0) => CL(12:0/14:0/15:1(11Z)/23:1(11Z))
2-MLCL(16:0/16:0/16:0/0:0) => CL(12:0/14:0/15:1(11Z)/23:1(9Z))
2-MLCL(16:0/16:0/16:0/0:0) => CL(12:0/14:0/15:1(11Z)/25:0)
2-MLCL(16:0/16:0/16:0/0:0) => CL(12:0/14:0/15:1(11Z)/25:1(11Z))
2-MLCL(16:0/16:0/16:0/0:0) => CL(12:0/14:0/15:1(11Z)/25:1(9Z))
2-MLCL(16:0/16:0/16:0/0:0) => CL(12:0/14:0/15:1(11Z)/27:0)
2-MLCL(16:0/16:0/16:0/0:0) => CL(12:0/14:0/15:1(11Z)/27:1(11Z))
2-MLCL(16:0/16:0/16:0/0:0) => CL(12:0/14:0/15:1(11Z)/27:1(9Z))
2-MLCL(16:0/16:0/16:0/0:0) => CL(12:0/14:0/15:1(11Z)/29:0)
2-MLCL(16:0/16:0/16:0/0:0) => CL(12:0/14:0/15:1(9Z)/23:1(11Z))
2-MLCL(16:0/16:0/16:0/0:0) => CL(12:0/14:0/15:1(9Z)/23:1(9Z))
2-MLCL(16:0/16:0/16:0/0:0) => CL(12:0/14:0/15:1(9Z)/25:0)
2-MLCL(16:0/16:0/16:0/0:0) => CL(12:0/14:0/15:1(9Z)/25:1(11Z))
2-MLCL(16:0/16:0/16:0/0:0) => CL(12:0/14:0/15:1(9Z)/25:1(9Z))
2-MLCL(16:0/16:0/16:0/0:0) => CL(12:0/14:0/15:1(9Z)/27:0)
2-MLCL(16:0/16:0/16:0/0:0) => CL(12:0/14:0/15:1(9Z)/27:1(11Z))
2-MLCL(16:0/16:0/16:0/0:0) => CL(12:0/14:0/15:1(9Z)/27:1(9Z))
2-MLCL(16:0/16:0/16:0/0:0) => CL(12:0/14:0/15:1(9Z)/29:0)
2-MLCL(14:0/16:0/16:0/0:0) => CL(12:0/14:0/16:0/16:0)
2-MLCL(14:0/16:0/18:0/0:0) => CL(12:0/14:0/16:0/18:0)
2-MLCL(12:0/14:0/16:0/0:0) => CL(12:0/14:0/16:0/18:1(11Z))
2-MLCL(12:0/14:0/16:0/0:0) => CL(12:0/14:0/16:0/18:1(9Z))
2-MLCL(14:0/16:0/20:0/0:0) => CL(12:0/14:0/16:0/20:0)
2-MLCL(12:0/14:0/16:0/0:0) => CL(12:0/14:0/16:0/20:1(11Z))
2-MLCL(12:0/14:0/16:0/0:0) => CL(12:0/14:0/16:0/20:1(13Z))
2-MLCL(14:0/16:0/22:0/0:0) => CL(12:0/14:0/16:0/22:0)
2-MLCL(12:0/14:0/16:0/0:0) => CL(12:0/14:0/16:0/22:1(11Z))
2-MLCL(12:0/14:0/16:0/0:0) => CL(12:0/14:0/16:0/22:1(9Z))
2-MLCL(14:0/16:0/24:0/0:0) => CL(12:0/14:0/16:0/24:0)
2-MLCL(12:0/14:0/16:0/0:0) => CL(12:0/14:0/16:0/24:1(11Z))
2-MLCL(12:0/14:0/16:0/0:0) => CL(12:0/14:0/16:0/24:1(9Z))
2-MLCL(14:0/16:0/26:0/0:0) => CL(12:0/14:0/16:0/26:0)
2-MLCL(12:0/14:0/16:0/0:0) => CL(12:0/14:0/16:0/26:1(11Z))
2-MLCL(12:0/14:0/16:0/0:0) => CL(12:0/14:0/16:0/26:1(9Z))
2-MLCL(12:0/14:0/16:0/0:0) => CL(12:0/14:0/16:0/28:0)
2-MLCL(12:0/14:0/16:0/0:0) => CL(12:0/14:0/16:0/28:1(11Z))
2-MLCL(12:0/14:0/16:0/0:0) => CL(12:0/14:0/16:0/28:1(9Z))
2-MLCL(12:0/14:0/16:0/0:0) => CL(12:0/14:0/16:0/30:0)
2-MLCL(16:0/16:0/16:0/0:0) => CL(12:0/14:0/16:1(11Z)/18:0)
2-MLCL(16:0/16:0/16:0/0:0) => CL(12:0/14:0/16:1(11Z)/18:1(11Z))
2-MLCL(16:0/16:0/16:0/0:0) => CL(12:0/14:0/16:1(11Z)/18:1(9Z))
2-MLCL(16:0/16:0/16:0/0:0) => CL(12:0/14:0/16:1(11Z)/20:0)
2-MLCL(16:0/16:0/16:0/0:0) => CL(12:0/14:0/16:1(11Z)/20:1(11Z))
2-MLCL(16:0/16:0/16:0/0:0) => CL(12:0/14:0/16:1(11Z)/20:1(13Z))
2-MLCL(16:0/16:0/16:0/0:0) => CL(12:0/14:0/16:1(11Z)/22:0)
2-MLCL(16:0/16:0/16:0/0:0) => CL(12:0/14:0/16:1(11Z)/22:1(11Z))
2-MLCL(16:0/16:0/16:0/0:0) => CL(12:0/14:0/16:1(11Z)/22:1(9Z))
2-MLCL(16:0/16:0/16:0/0:0) => CL(12:0/14:0/16:1(11Z)/24:0)
2-MLCL(16:0/16:0/16:0/0:0) => CL(12:0/14:0/16:1(11Z)/24:1(11Z))
2-MLCL(16:0/16:0/16:0/0:0) => CL(12:0/14:0/16:1(11Z)/24:1(9Z))
2-MLCL(16:0/16:0/16:0/0:0) => CL(12:0/14:0/16:1(11Z)/26:0)
2-MLCL(16:0/16:0/16:0/0:0) => CL(12:0/14:0/16:1(11Z)/26:1(11Z))
2-MLCL(16:0/16:0/16:0/0:0) => CL(12:0/14:0/16:1(11Z)/26:1(9Z))
2-MLCL(16:0/16:0/16:0/0:0) => CL(12:0/14:0/16:1(11Z)/28:0)
2-MLCL(16:0/16:0/16:0/0:0) => CL(12:0/14:0/16:1(11Z)/28:1(11Z))
2-MLCL(16:0/16:0/16:0/0:0) => CL(12:0/14:0/16:1(11Z)/28:1(9Z))
2-MLCL(16:0/16:0/16:0/0:0) => CL(12:0/14:0/16:1(11Z)/30:0)
2-MLCL(12:0/14:0/16:1(9Z)/0:0) => CL(12:0/14:0/16:1(9Z)/18:0)
2-MLCL(12:0/14:0/16:1(9Z)/0:0) => CL(12:0/14:0/16:1(9Z)/18:1(11Z))
2-MLCL(12:0/14:0/16:1(9Z)/0:0) => CL(12:0/14:0/16:1(9Z)/18:1(9Z))
2-MLCL(14:0/18:0/24:0/0:0) => CL(12:0/14:0/18:0/24:0)
2-MLCL(12:0/14:0/18:0/0:0) => CL(12:0/14:0/18:0/24:1(11Z))
2-MLCL(12:0/14:0/18:0/0:0) => CL(12:0/14:0/18:0/24:1(9Z))
2-MLCL(12:0/14:0/18:0/0:0) => CL(12:0/14:0/18:0/26:0)
2-MLCL(12:0/14:0/18:0/0:0) => CL(12:0/14:0/18:0/26:1(11Z))
2-MLCL(12:0/14:0/18:0/0:0) => CL(12:0/14:0/18:0/26:1(9Z))
2-MLCL(12:0/14:0/18:0/0:0) => CL(12:0/14:0/18:0/28:0)
2-MLCL(12:0/14:0/18:0/0:0) => CL(12:0/14:0/18:0/28:1(11Z))
2-MLCL(12:0/14:0/18:0/0:0) => CL(12:0/14:0/18:0/28:1(9Z))
2-MLCL(16:0/16:0/16:0/0:0) => CL(12:0/14:0/18:1(11Z)/18:1(11Z))
2-MLCL(16:0/16:0/16:0/0:0) => CL(12:0/14:0/18:1(11Z)/18:1(9Z))
2-MLCL(16:0/16:0/16:0/0:0) => CL(12:0/14:0/18:1(11Z)/20:0)
2-MLCL(16:0/16:0/16:0/0:0) => CL(12:0/14:0/18:1(11Z)/20:1(11Z))
2-MLCL(16:0/16:0/16:0/0:0) => CL(12:0/14:0/18:1(11Z)/20:1(13Z))
2-MLCL(16:0/16:0/16:0/0:0) => CL(12:0/14:0/18:1(11Z)/22:0)
2-MLCL(16:0/16:0/16:0/0:0) => CL(12:0/14:0/18:1(11Z)/22:1(11Z))
2-MLCL(16:0/16:0/16:0/0:0) => CL(12:0/14:0/18:1(11Z)/22:1(9Z))
2-MLCL(16:0/16:0/16:0/0:0) => CL(12:0/14:0/18:1(11Z)/24:0)
2-MLCL(16:0/16:0/16:0/0:0) => CL(12:0/14:0/18:1(11Z)/24:1(11Z))
2-MLCL(16:0/16:0/16:0/0:0) => CL(12:0/14:0/18:1(11Z)/24:1(9Z))
2-MLCL(16:0/16:0/16:0/0:0) => CL(12:0/14:0/18:1(11Z)/26:0)
2-MLCL(16:0/16:0/16:0/0:0) => CL(12:0/14:0/18:1(11Z)/26:1(11Z))
2-MLCL(16:0/16:0/16:0/0:0) => CL(12:0/14:0/18:1(11Z)/26:1(9Z))
2-MLCL(16:0/16:0/16:0/0:0) => CL(12:0/14:0/18:1(11Z)/28:0)
2-MLCL(16:0/16:0/16:0/0:0) => CL(12:0/14:0/18:1(11Z)/28:1(11Z))
2-MLCL(16:0/16:0/16:0/0:0) => CL(12:0/14:0/18:1(11Z)/28:1(9Z))
2-MLCL(12:0/14:0/18:1(9Z)/0:0) => CL(12:0/14:0/18:1(9Z)/18:1(11Z))